Organism: Homo sapiens
Source: CORUM
Cell line: HEK 293 cells
Purification: fluorescent resonance energy transfer
Reference: PMID 17901566

Subunits (2):
- ADORA2A (adenosine A2a receptor): Adenosine receptor A2a
- HTR1A (5-hydroxytryptamine receptor 1A): 5-hydroxytryptamine receptor 1A

Complex: ADORA2A-HTR1A complex
Functions: G protein-coupled adenosine receptor signaling pathway; G protein-coupled receptor signaling pathway; serotonin receptor signaling pathway
